# Enoxacin Action Pathway (SMP0126895)

Organism: Haemophilus influenzae
Category: Metabolite Pathway / Drug Action

## Summary
Enoxacin is a broad-spectrum 6-fluoronaphthyridinone antibacterial agent. Enoxacin inhibits DNA gyrase (topoisomerase II) and topoisomerase IV. These proteins prevent supercoiling in bacterial DNA. The inhibition of DNA gyrase (topoisomerase II) and topoisomerase IV causes supercoiling of the bacterial DNA. This prevents DNA replication.

## Genes in the diagram
parC, parE

## Compounds and other labels in the diagram
Enoxacin; Inhibition; Magnesium

## References
PMID 29126136, PMID 17139284, PMID 17016423, PMID 6309236, PMID 3282749